mahj (mahjong)
Drosophila melanogaster, UbiBrowser, known E3 ligase substrates

E3 family: DWD

Substrates (1):
- wts (warts): PMID 31170139
